Uncharacterized protein YggD (yggD, b2929, UniProt P11663)

Organism: Escherichia coli K-12 MG1655
EC: 4.2.1.2